# interferon regulator
Organism: Homo sapiens
Source: HGNC, functional category of intercellular communication
Parent category: intracellular intercellular related

Members (9):
- IRF1, IRF2, IRF3, IRF4, IRF5, IRF6, IRF7, IRF8, IRF9